enabled by YBR196C-A Scer
GO-CAM causal activity model. Organism: Saccharomyces cerevisiae S288C.
Gene products: YBR196C-A

Other statements:
- YBR196C-A (located in endoplasmic reticulum membrane) [direct assay: PMID 32034123]